# DVU2114 - Desulfovibrionales

Organism: Desulfovibrionales
Source: RegPrecise 3
Regulator type: Transcription factor
Genomes: Desulfovibrio desulfuricans G20 (28 genes); Desulfovibrio vulgaris Hildenborough (33 genes); Desulfovibrio vulgaris str. Miyazaki F (35 genes); Desulfohalobium retbaense DSM 5692 (4 genes); Desulfovibrio magneticus RS-1 (20 genes)
Most common sites: CATCTATTTTTTTTAGACT, GGTCTATAAATTTTAGATA, ACTCTACAAATCATAGATG, AATCTACAGAACGTAGACA, GATCCAAGAATCCTAGATT, ACTCCAAGATTTGTGGATT

Regulated gene orthologs, most conserved first:
- cpaC (Type II/IV secretion system secretin RcpA/CpaC, associated with Flp pilus assembly): 3 of 5 genomes (Dde_2360, DVU2119, DvMF_2741)
- cpaF (Type II/IV secretion system ATP hydrolase TadA/VirB11/CpaF, TadA subfamily): 3 of 5 genomes (Dde_2363, DVU2122, DvMF_2738)
- cckA (sensory box histidine kinase/response regulator): 1 of 5 genomes (DVU2129)
- bcp (putative peroxiredoxin): 1 of 5 genomes (DMR_33700)

Regulator family: Fis
